# The Cytolethal Distending Toxin (CDT) Family (TC 1.C.98)

Transporter Classification Database family. Class 1: Channels/Pores; subclass 1.C: Pore-Forming Toxins (Proteins and Peptides).

Cytolethal distending toxins (CDTs) are tripartite protein exotoxins produced by a diverse group of pathogenic Gram-negative bacteria. Based on their ability to induce DNA damage, cell cycle arrest, and apoptosis of cultured cells, CDTs are proposed to enhance virulence by blocking cellular division and/or directly killing epithelial and immune cells. CdtA and C may deliver CdtB with the animal host cell cytoplasm where it acts as a DNase. This activity is required for toxicity (Thelestam and Frisan, 2004).

Eshraghi et al. (2010) demonstrated that CDTs from Haemophilus ducreyi, Aggregatibacter actinomycetemcomitans, Escherichia coli, and Campylobacter jejuni differ in their abilities to intoxicate host cells with defined defects in host factors previously implicated in CDT binding, including glycoproteins, and glycosphingolipids. The absence of cell surface sialic acid sensitized cells to intoxication by three of the four CDTs tested. Surprisingly, fucosylated N-linked glycans and glycolipids, previously implicated in CDT-host interactions, were not required for intoxication by any of the CDTs tested. Finally, altering host-cellular cholesterol, also previously implicated in CDT binding, affected intoxication by only a subset of CDTs tested (Eshraghi et al., 2010).

Haemophilus CdtA and CdtC are found in species of Escherichia, Shigella, Haemophilus and Aggregatibacter (γ-proteobacteria) as well as Campylobacter and Helicobacter (ε-proteobacteria). CdtB, the endo/exo-nuclease/phosphatase component, is found in these organisms plus other Gram-negative bacteria.